A lipid-related gene of Arabidopsis thaliana (LIPID MAPS Proteome Database).

Similarity: Belongs to the plant LTP family. {ECO:0000305}.
Subcellular Location: Cell membrane; Lipid-anchor, GPI-anchor.
GO function: lipid binding (IEA)
GO process: lipid transport (IEA)
GO component: anchored component of membrane (TAS); anchored component of plasma membrane (IDA)
Domains: Bifunctional inhibitor/plant lipid transfer protein/seed storage helical domain; Plant lipid transfer protein/Par allergen

This is AT5G64080, Non-specific lipid-transfer protein-like protein (Arabidopsis thaliana).